Protoheme biosynthesis in Rickettsia felis (strain ATCC VR-1525 / URRWXCal2) (Rickettsia azadi)

Class: Porphyrin-containing compound metabolism

Sub-pathway: protoheme from protoporphyrin-IX
Step 1 of 1: Ferrochelatase, gene hemH (RF_1399), UniProt Q4UJN9, EC 4.98.1.1
  heme b + 2 H(+) = protoporphyrin IX + Fe(2+) [RHEA:22584]
  Location: Cytoplasm
  Evidence for the pathway: by sequence model
